Possible Homo sapiens genes, matched automatically to the figure's text: GHET1, CCAT1, IGF2BP1, MYC, CTNNB1, CASC11, PVT1, H19, MTOR

Caption: a Proliferation-associated lncRNAs act as MYC regulators or effectors by activating or inhibiting the MYC signaling pathway. b MYC lies at the crossroads of the Wnt, Akt, MAPK, TGF-β, and p53 signaling pathways
Paper: Long non-coding RNAs: crucial regulators of gastrointestinal cancer cell proliferation. Jiaxin Chen, et al. Cell Death Discov. 2018;4:50. PMC5919979, Fig. 5
Pathway figure: Proliferation-associated lncRNAs act as MYC regulators or effectors by activating or inhibiting the MYC signaling pathway
